A biochemical reaction

## Equation
O-Carbamoyl-L-serine + H2O <=> Pyruvate + 2 Ammonia + CO2

## Compounds
  H2O (C00001, H2O)
  CO2 (C00011, CO2)
  Ammonia (C00014, NH3)
  Pyruvate (C00022, C3H4O3)
  O-Carbamoyl-L-serine (C03015, C4H8N2O4)

## Substrate-product pairs
  Pyruvate / O-Carbamoyl-L-serine (RC01182)

This reaction is O-carbamoyl-L-serine ammonia-lyase (decarboxylating; pyruvate-forming).
KEGG reaction R00213

## Enzymes
  carbamoyl-serine ammonia-lyase (EC 4.3.1.13)

## Cross-references
  RHEA: 15448
